# Ank2-Kcnj11-Abcc9 complex
Organism: Mus musculus
Source: CORUM 5.0

Subunits:
- Abcc9
- Ank2
- Kcnj11